Rap1 activation signaling (through cAMP, PKA, Cbl and C3G) ( GPCR signaling (G alpha s, PKA and ERK) )
Source: INOH, through Pathway Commons. Organism: Homo sapiens.
Genes (8): CBL, CBLB, CBLC, CRKL, RAP1A, RAP1B, RAPGEF1, SRC
These relations were computed from reaction records, so a cited paper may support only one of the underlying steps. Where INOH names a whole class, such as kinases, every member is listed, tested or not.

Binary relations derived from the pathway's reactions:
RAPGEF1 changes the state of RAP1A [PMID 9560161, 10657627, 10753869, 10976102, 11114738, 11124936 and 21 more]; RAP1B [PMID 10657627, 10753869, 10976102, 11114738, 11278445, 11466412 and 19 more].
SRC changes the state of CBL [PMID 9525940, 9890970, 9988765, 10829062, 11804588, 11994282 and 18 more].
SRC controls phosphorylation of CBLB [PMID 11804588]; CBLC [PMID 11804588, 20525694, 24425877]; CBL [PMID 9525940, 9890970, 9988765, 10829062, 11804588, 11994282 and 18 more].
Found in complexes with one another: CBL, CRKL, RAPGEF1 [PMID 9546424, 11114738, 11804588].
Found in complexes with one another: CBLB, CRKL, RAPGEF1 [PMID 11804588].
Found in complexes with one another: CBLC, CRKL, RAPGEF1 [PMID 11804588].